Pathway figure: Schematic of the hedgehog signaling pathway
Paper: Reconstructing skin cancers using animal models. Michael D. Gober, et al. Cancer Metastasis Rev. ;32(0):123-128. PMC3625682, F1

Caption: Schematic of the hedgehog signaling pathway. Patched (Ptch) inhibits smoothened under physiologic conditions (left). Hedgehog (Hh) binding to ptch dissociates Ptch from smoothened, thereby activating smoothened (Smo), allowing for Gli activation and transcription of target genes (middle). Mutant ptch does not bind and repress Smoothened; this leads to persistent activation of Gli transcription factors (right). Arrows represent activation and T-bars represent inhibitory correlation.
